Babaev2024 - CYP2C9 variants (BioModels MODEL2412180002)

Modified model of losartan metabolism (Karatza and Karalis, 2020) incorporating different allelic variants of CYP2C9

Compartments: Babaev2024 - CYP2C9 variants (size 1); central compartment (size 1); intestine (size 1); peripherial compartment (size 1); stomach (size 1)

Species
- E3174 [Babaev2024 - CYP2C9 variants]: symbol E3174_out; initial 0
- E3174 [central compartment]: symbol E3174_cc; initial 0
- losartan [central compartment]: symbol losartan_cc; initial 0
- losartan [intestine]: symbol losartan_int; initial 0
- losartan [Babaev2024 - CYP2C9 variants]: symbol losartan_out; initial 0
- losartan [peripherial compartment]: symbol losartan_pc; initial 0
- losartan [stomach]: symbol losartan_stm; initial 0

Reactions
1. stomach/losartan_stm -> intestine/losartan_int: losartan [stomach] => losartan [intestine]
   rate = max(0, a * sin(2 * pi / b * time)) * losartan_stm
2. intestine/losartan_int -> central_compartment/losartan_cc: losartan [intestine] => losartan [central compartment]
   rate = k_a * losartan_int
3. central_compartment/losartan_cc -> losartan_out: losartan [central compartment] => losartan [Babaev2024 - CYP2C9 variants]
   rate = k_elp * losartan_cc
4. central_compartment/losartan_cc -> peripherial_compartment/losartan_pc: losartan [central compartment] => losartan [peripherial compartment]
   rate = k_12 * losartan_cc
5. peripherial_compartment/losartan_pc -> central_compartment/losartan_cc: losartan [peripherial compartment] => losartan [central compartment]
   rate = k_21 * losartan_pc
6. central_compartment/E3174_cc -> E3174_out: E3174 [central compartment] => E3174 [Babaev2024 - CYP2C9 variants]
   rate = k_elm * E3174_cc
7. central_compartment/losartan_cc -> central_compartment/E3174_cc: losartan [central compartment] => E3174 [central compartment]
   rate = k_m * losartan_cc * start_CYP2C9

Rules and equations
- C_p = losartan_cc / (Vp_1 * 1000)
- C_m = E3174_cc / (Vm * 1000)
- d(AUC_Losartan)/dt = C_p
- d(AUC_E3174)/dt = C_m
- AUC_ratio = {0 if C_m = 0; otherwise AUC_Losartan / AUC_E3174}
- k_12 = Q / Vp_1
- k_21 = Q / Vp_2
- k_elp = CL_p / Vp_1
- k_elm = CL_m / Vm

Parameters
AUC_E3174 = 0; AUC_Losartan = 0; CL_m = 16.4568; CL_p = 30.402; Q = 217.104; T = 0.819214; Vm = 57.5984; Vp_1 = 56.1754; Vp_2 = 135.635; a = 6.64529; b = 3.95; k_a = 5.12739
k_m = 1.05631; oral_dose = 50; start_CYP2C9 = 0

Initial assignments
- losartan_stm = oral_dose / (1000 * 461.01) * 1e+12

Events
- losartan metabolism delay: when time > T, set start_CYP2C9 = 1